Curated chemical-gene interactions, Comparative Toxicogenomics Database
Organism: Mus musculus

The compound results in increased expression of mRNA:
- Erich5, Masp2, Rhbdl2, Tcf25 (PMID 26436198)

The compound results in decreased phosphorylation of protein:
- Mapk1, Mapk3 (PMID 15086530)

The compound results in decreased secretion of protein:
- Gnrh1 (PMID 28731686)

The compound results in increased expression of protein:
- Gria2 (PMID 25945544)

The compound results in decreased activity of protein:
- Scn8a (PMID 17522141)

Interactions in context:
- the compound inhibits the reaction [DDT results in increased expression of APP mRNA] (PMID 35946953)
- the compound inhibits the reaction [DDT results in increased expression of APP protein] (PMID 35946953)
- the compound inhibits the reaction [ciguatoxin 3C results in increased expression of ARC mRNA] (PMID 25945544)
- the compound inhibits the reaction [Azacitidine results in decreased methylation of BDNF promoter] (PMID 18184782)
- the compound inhibits the reaction [Azacitidine results in increased expression of BDNF mRNA] (PMID 18184782)
- [the compound co-treated with cariporide] inhibits the reaction [lipopolysaccharide, Escherichia coli O111 B4 results in increased expression of CYBB mRNA] (PMID 24070585)
- [the compound co-treated with cariporide] inhibits the reaction [lipopolysaccharide, Escherichia coli O111 B4 results in increased expression of CYBB protein] (PMID 24070585)
- the compound inhibits the reaction [lipopolysaccharide, Escherichia coli O111 B4 results in increased expression of CYBB mRNA] (PMID 24070585)
- the compound inhibits the reaction [lipopolysaccharide, Escherichia coli O111 B4 results in increased expression of CYBB protein] (PMID 24070585)
- the compound inhibits the reaction [ciguatoxin 3C results in increased expression of EGR1 mRNA] (PMID 25945544)
- the compound inhibits the reaction [ciguatoxin 3C results in decreased expression of GRIA2 protein] (PMID 25945544)
- the compound inhibits the reaction [ciguatoxin 3C results in decreased expression of GRIN2A protein] (PMID 25945544)
- the compound inhibits the reaction [ciguatoxin 3C results in decreased expression of GRIN2B protein] (PMID 25945544)
- the compound inhibits the reaction [[KISS1 protein results in increased activity of KISS1R protein] which results in increased abundance of Calcium] (PMID 18948403)
- the compound promotes the reaction [2-aminoethyl diphenylborinate inhibits the reaction [[KISS1 protein results in increased activity of KISS1R protein] which results in increased abundance of Calcium]] (PMID 18948403)
- the compound affects the reaction [lipopolysaccharide, Escherichia coli O111 B4 results in decreased expression of SCN8A protein] (PMID 24070585)
- the compound inhibits the reaction [SCN8A protein results in increased transport of Sodium] (PMID 16020462)
- [the compound results in decreased activity of [SCN8A protein co-treated with SCN9A protein]] which affects the transport of Sodium (PMID 23382806)
- the compound inhibits the reaction [SCN9A protein results in increased transport of Sodium] (PMID 16020462)
- [cariporide co-treated with the compound] inhibits the reaction [lipopolysaccharide, Escherichia coli O111 B4 results in increased expression of SLC9A1 protein] (PMID 24070585)
- the compound inhibits the reaction [lipopolysaccharide, Escherichia coli O111 B4 results in increased expression of SLC9A1 protein] (PMID 24070585)
- cariporide promotes the reaction [the compound inhibits the reaction [lipopolysaccharide, Escherichia coli O111 B4 results in increased secretion of TNF protein]] (PMID 24070585)
- the compound inhibits the reaction [decamethrin results in increased secretion of TNF protein] (PMID 27655349)
- the compound inhibits the reaction [lipopolysaccharide, Escherichia coli O111 B4 results in increased secretion of TNF protein] (PMID 24070585)
- the compound inhibits the reaction [Permethrin results in increased secretion of TNF protein] (PMID 27655349)
- the compound promotes the reaction [cariporide inhibits the reaction [lipopolysaccharide, Escherichia coli O111 B4 results in increased secretion of TNF protein]] (PMID 24070585)

Effects on cell and tissue processes:
- the compound results in increased apoptotic process, in Cerebral Cortex (PMID 20810888)
- the compound inhibits the reaction [Veratridine results in decreased cardiac muscle cell contraction], in Myocytes, Cardiac, Cells, Cultured (PMID 25479353)
- the compound results in decreased cardiac muscle cell contraction, in Myocytes, Cardiac, Cells, Cultured (PMID 25479353)
- the compound affects chemical synaptic transmission, in Cerebral Cortex (PMID 20810888)
- the compound inhibits the reaction [acyl-ghrelin results in increased membrane depolarization], in Hypothalamus, Neurons (PMID 28877214)
- [Nitrendipine co-treated with the compound co-treated with Calcium] results in decreased monoatomic ion transport, in Ganglia, Spinal, Neurons, Cells, Cultured (PMID 2416944)
- the compound results in decreased neuronal signal transduction, in Cerebellum, Cells, Cultured (PMID 33068620)
- the compound inhibits the reaction [[Ouabain co-treated with Veratridine] results in increased positive regulation of cell death], in Neural Stem Cells, Cell Line, Tumor (PMID 25479353)
- the compound inhibits the reaction [TAC1 protein modified form results in increased positive regulation of cytosolic calcium ion concentration], in Myenteric Plexus, Neuroglia (PMID 30116771)
- the compound inhibits the reaction [Veratridine results in decreased positive regulation of membrane potential], in Neural Stem Cells, Cell Line, Tumor (PMID 26436198)
- the compound inhibits the reaction [decamethrin results in increased positive regulation of sodium ion import across plasma membrane], in Microglia, Cell Line (PMID 27655349)
- the compound inhibits the reaction [Permethrin results in increased positive regulation of sodium ion import across plasma membrane], in Microglia, Cell Line (PMID 27655349)
- the compound inhibits the reaction [decamethrin results in increased positive regulation of tumor necrosis factor production], in Microglia, Cell Line (PMID 27655349)
- the compound inhibits the reaction [Permethrin results in increased positive regulation of tumor necrosis factor production], in Microglia, Cell Line (PMID 27655349)
- [the compound co-treated with cariporide] inhibits the reaction [lipopolysaccharide, Escherichia coli O111 B4 results in increased reactive oxygen species metabolic process], in Microglia, Cell Line, Transformed (PMID 24070585)
- [the compound co-treated with cariporide] inhibits the reaction [lipopolysaccharide, Escherichia coli O111 B4 results in increased reactive oxygen species metabolic process], in Microglia, Cells, Cultured (PMID 24070585)
- the compound inhibits the reaction [lipopolysaccharide, Escherichia coli O111 B4 results in increased reactive oxygen species metabolic process], in Microglia, Cell Line, Transformed (PMID 24070585)
- the compound inhibits the reaction [lipopolysaccharide, Escherichia coli O111 B4 results in increased reactive oxygen species metabolic process], in Microglia, Cells, Cultured (PMID 24070585)
- the compound inhibits the reaction [4-OH-2',3,3',4',5'-pentachlorobiphenyl results in increased regulation of cytosolic calcium ion concentration], in Neocortex, Neurons, Cells, Cultured (PMID 19924679)
- the compound affects the reaction [lipopolysaccharide, Escherichia coli O111 B4 results in increased sodium ion import across plasma membrane], in Microglia, Cell Line, Transformed (PMID 24070585)
- the compound affects the reaction [lipopolysaccharide, Escherichia coli O111 B4 results in increased sodium ion import across plasma membrane], in Microglia, Cells, Cultured (PMID 24070585)
- the compound inhibits the reaction [Dinitrofluorobenzene promotes the reaction [Serotonin results in increased vasoconstriction]], in Trachea (PMID 27216000)

Compound: Tetrodotoxin (MeSH D013779)
